L-Arginine:Glycine Amidinotransferase Deficiency (SMP0000507, PW000483)

Organism: Homo sapiens
Category: Metabolite Pathway / Disease

Description
Arginine:glycine amidinotransferase deficiency, also called AGAT deficiency, is an extremely rare inherited inborn error of metabolism (IEM) and an autosomal recessive disorder caused by a defective arginine:glycine amidinotransferase (AGAT) gene. It manifests as a creatine deficiency disorder. Only 14 individuals with AGAT deficiency have been reported. The AGAT enzyme catalyzes the transfer of an amidino group from arginine to glycine yielding ornithine and guanidinoacetate, which is the immediate precursor of creatine. Deficiencies in the AGAT enzyme, therefore, lead to low levels of ornithine, guanidinoacetate, and creatine. People with AGAT deficiency have mild to moderate intellectual disability and delayed speech development. Some affected individuals develop autistic behaviours that affect communication and social interaction. Individuals with AGAT deficiency may experience seizures, especially when they have a fever. Children with AGAT deficiency may not gain weight and grow at the expected rate (failure to thrive) and have delayed development of motor skills such as sitting and walking. Affected individuals may also have weak muscle tone and tend to tire easily due to their low creatine levels. The treatment for AGAT deficiency is creatine supplementation since the body cannot make the creatine on its own. Early-stage (fetal and early postnatal) creatine treatment has shown that those affected can develop normally and that early diagnosis and treatment can substantially improve the final prognosis of AGAT deficiency.

Steps
1. Carbon dioxide + 2 Adenosine triphosphate + Ammonia + Water => Carbamoyl phosphate + Phosphoric acid + 2 Adenosine diphosphate; enzyme: Carbamoyl-phosphate synthase [ammonia], mitochondrial (CPS1); EC 6.3.4.16; in Mitochondrion
2. Carbamoyl phosphate + Ornithine => Citrulline + Phosphate; enzyme: Ornithine carbamoyltransferase, mitochondrial (OTC); EC 2.1.3.3; in Mitochondrial Matrix
3. Transport: 0 Citrulline [Mitochondrial Matrix] + Ornithine [Cytoplasm] => 0 Citrulline [Cytoplasm] + Ornithine [Mitochondrial Matrix]; transporter: Mitochondrial ornithine transporter 1 (SLC25A15)
4. L-Aspartic acid + Citrulline + Adenosine triphosphate => Adenosine monophosphate + Argininosuccinic acid + Pyrophosphate; enzyme: Argininosuccinate synthase (ASS1); EC 6.3.4.5; in Cytoplasm
5. 2 Argininosuccinic acid => Fumaric acid + L-Arginine; enzyme: Argininosuccinate lyase (ASL); EC 4.3.2.1; in Cytoplasm
6. L-Arginine + Water => Ornithine + Urea; enzyme: Arginase-1 (ARG1); EC 3.5.3.1; in Cytoplasm
7. 4 Oxygen + 2 L-Arginine + 3 NADPH => 2 Nitric oxide + 3 NADP + 2 N(omega)-Hydroxyarginine + 4 Water; enzyme: Nitric-oxide synthase, brain (NOS1); EC 1.14.13.39; in Cell Membrane
8. Glycine + L-Arginine <=> Guanidoacetic acid + Ornithine; enzyme: Glycine amidinotransferase, mitochondrial (GATM); EC 2.1.4.1; in Mitochondrial Matrix
9. Guanidoacetic acid + S-Adenosylmethionine => Creatine + S-Adenosylhomocysteine; enzyme: Guanidinoacetate N-methyltransferase (GAMT); EC 2.1.1.2; in Cytoplasm
10. Creatine + Adenosine triphosphate => Phosphocreatine + Adenosine diphosphate; enzyme: Creatine kinase B-type (CKB); EC 2.7.3.2; in Cytoplasm
11. L-Arginine + tRNA(Arg) + Adenosine triphosphate => Adenosine monophosphate + Pyrophosphate + L-Arginyl-tRNA(Arg); enzyme: Probable arginine--tRNA ligase, mitochondrial (RARS2); EC 6.1.1.19; in Mitochondrial Matrix
12. Oxoglutaric acid + Ornithine <=> L-Glutamic γ-semialdehyde + L-Glutamic acid; enzyme: Ornithine aminotransferase, mitochondrial (OAT); EC 2.6.1.13; in Mitochondrial Matrix
13. Water + L-Glutamic acid + NAD => Ammonia + Oxoglutaric acid + NADH; enzyme: Glutamate dehydrogenase 1, mitochondrial (GLUD1); EC 1.4.1.3; in Mitochondrial Matrix
14. L-Glutamic γ-semialdehyde + Water + NAD => L-Glutamic acid + NADH + Hydrogen Ion; enzyme: Delta-1-pyrroline-5-carboxylate dehydrogenase, mitochondrial (ALDH4A1); EC 1.2.1.88; in Mitochondrial Matrix
15. L-Glutamic γ-semialdehyde <=> 1-Pyrroline-5-carboxylic acid; spontaneous; in Mitochondrial Matrix
16. 2 Water + 1-Pyrroline-5-carboxylic acid + NAD <=> L-Glutamic acid + NADH; enzyme: Delta-1-pyrroline-5-carboxylate dehydrogenase, mitochondrial (ALDH4A1); EC 1.2.1.88; in Mitochondrial Matrix
17. 1-Pyrroline-5-carboxylic acid <=> L-Proline; enzyme: Proline dehydrogenase 1, mitochondrial (PRODH); EC 1.5.5.2; in Mitochondrial Matrix
18. L-Proline => D-Proline; in Cytosol
19. D-Proline + Water + Oxygen => 1-Pyrroline-2-carboxylic acid + Hydrogen peroxide + Ammonia; enzyme: D-amino-acid oxidase (DAO); EC 1.4.3.3; in Lysosome
20. Adenosine triphosphate + tRNA(Pro) + L-Proline => Adenosine monophosphate + L-Prolyl-tRNA(Pro) + Pyrophosphate; enzyme: Bifunctional glutamate/proline--tRNA ligase (EPRS1); EC 6.1.1.17; in Cytoplasm
21. L-Proline + NAD => 1-Pyrroline-5-carboxylic acid + NADH; enzyme: Pyrroline-5-carboxylate reductase 2 (PYCR2); EC 1.5.1.2; in Cytoplasm
22. Oxygen + Oxoglutaric acid + L-Proline => 4-Hydroxyproline + Carbon dioxide + Succinic acid; enzyme: Prolyl 4-hydroxylase (P4HA3); EC 1.14.11.2; in Cytoplasm
23. Water + 4-Hydroxyproline + Oxygen => 1-Pyrroline-4-hydroxy-2-carboxylate + Hydrogen peroxide + Ammonia; enzyme: D-amino-acid oxidase (DAO); EC 1.4.3.3; in Lysosome
24. 4-Hydroxyproline <=> Pyrroline hydroxycarboxylic acid; enzyme: Proline dehydrogenase 1, mitochondrial (PRODH); EC 1.5.5.2; in Mitochondrial Matrix
25. NAD + Water + Pyrroline hydroxycarboxylic acid => 4-Hydroxy-L-glutamic acid + NADPH; enzyme: Delta-1-pyrroline-5-carboxylate dehydrogenase, mitochondrial (ALDH4A1); EC 1.2.1.88; in Mitochondrion
26. Oxalacetic acid + 4-Hydroxy-L-glutamic acid => L-Aspartic acid + 4-Hydroxy-2-oxoglutaric acid; enzyme: Aspartate aminotransferase, cytoplasmic (GOT1); in Cytosol
27. 4-Hydroxy-L-glutamic acid <=> L-4-Hydroxyglutamate semialdehyde; enzyme: Proline dehydrogenase 1, mitochondrial (PRODH); EC 1.5.5.2; in Mitochondrion
28. NAD + 4-Hydroxy-L-glutamic acid + Water => NADPH + L-4-Hydroxyglutamate semialdehyde; enzyme: Delta-1-pyrroline-5-carboxylate dehydrogenase, mitochondrial (ALDH4A1); EC 1.2.1.88; in Mitochondrion
29. Pyrroline hydroxycarboxylic acid <=> L-4-Hydroxyglutamate semialdehyde; spontaneous; in Mitochondrion
30. 4-Hydroxyproline + NAD => NADH + Pyrroline hydroxycarboxylic acid; enzyme: Pyrroline-5-carboxylate reductase 2 (PYCR2); EC 1.5.1.2; in Cytoplasm

Linked pathways
D-Arginine and D-Ornithine Metabolism (SMP0000036) via Ornithine, L-Arginine; Alanine Metabolism (SMP0000055) via L-Aspartic acid; Citric Acid Cycle (SMP0000057) via Fumaric acid

Proteins
Delta-1-pyrroline-5-carboxylate dehydrogenase, mitochondrial (ALDH4A1, P30038); Ornithine aminotransferase, mitochondrial (OAT, P04181); Carbamoyl-phosphate synthase [ammonia], mitochondrial (CPS1, P31327); Probable arginine--tRNA ligase, mitochondrial (RARS2, Q5T160); Proline dehydrogenase 1, mitochondrial (PRODH, O43272); Bifunctional glutamate/proline--tRNA ligase (EPRS1, P07814); Prolyl 4-hydroxylase subunit alpha-3 (P4HA3, Q7Z4N8); Aspartate aminotransferase, cytoplasmic (GOT1, P17174); Pyrroline-5-carboxylate reductase 2 (PYCR2, Q96C36); Arginase-1 (ARG1, P05089); Argininosuccinate lyase (ASL, P04424); Glycine amidinotransferase, mitochondrial (GATM, P50440); Creatine kinase B-type (CKB, P12277); D-amino-acid oxidase (DAO, P14920); Argininosuccinate synthase (ASS1, P00966); Mitochondrial ornithine transporter 1 (SLC25A15, Q9Y619); Nitric oxide synthase, brain (NOS1, P29475); Ornithine carbamoyltransferase, mitochondrial (OTC, P00480); Guanidinoacetate N-methyltransferase (GAMT, Q14353); Glutamate dehydrogenase 1, mitochondrial (GLUD1, P00367)

Metabolites
1-Pyrroline-2-carboxylic acid; 1-Pyrroline-4-hydroxy-2-carboxylate; 1-Pyrroline-5-carboxylic acid; 4-Hydroxy-2-oxoglutaric acid; 4-Hydroxy-L-glutamic acid; 4-Hydroxyproline; Adenosine diphosphate; Adenosine monophosphate; Adenosine triphosphate; Ammonia; Argininosuccinic acid; Carbamoyl phosphate; Carbon dioxide; Citrulline; Creatine; D-Proline; Fumaric acid; Glycine; Guanidoacetic acid; Hydrogen Ion; Hydrogen peroxide; L-4-Hydroxyglutamate semialdehyde; L-Arginine; L-Aspartic acid; L-Glutamic acid; L-Glutamic γ-semialdehyde; L-Proline; N(omega)-Hydroxyarginine; NAD; NADH; NADP; NADPH; Nitric oxide; Ornithine; Oxalacetic acid; Oxoglutaric acid; Oxygen; Phosphate; Phosphocreatine; Phosphoric acid; Pyrophosphate; Pyrroline hydroxycarboxylic acid; S-Adenosylhomocysteine; S-Adenosylmethionine; Succinic acid; Urea; Water

References
PMID 20625172, PMID 19030957, PMID 9806879, PMID 6194510, PMID 6321498, PMID 11941481, PMID 3391281, PMID 3463959, PMID 2644168, PMID 9711878, PMID 12955727, PMID 11474210, PMID 3426581, PMID 3377777, PMID 3399399, PMID 3456579, PMID 3816496, PMID 2507357, PMID 8621661